Pathway: D-glycero-D-manno-heptose 7-phosphate biosynthesis
Organism: Vibrio cholerae serotype O1 (strain ATCC 39315 / El Tor Inaba N16961)

Class: Carbohydrate biosynthesis

Sub-pathway: D-glycero-alpha-D-manno-heptose 7-phosphate and D-glycero-beta-D-manno-heptose 7-phosphate from sedoheptulose 7-phosphate
Step 1 of 1: Phosphoheptose isomerase, gene gmhA (VC_2230), UniProt Q9KPY2, EC 5.3.1.28
  2 D-sedoheptulose 7-phosphate = D-glycero-alpha-D-manno-heptose 7-phosphate + D-glycero-beta-D-manno-heptose 7-phosphate [RHEA:27489]
  Cofactors: Zn(2+)
  Location: Cytoplasm
  Function: Catalyzes the isomerization of sedoheptulose 7-phosphate in D-glycero-D-manno-heptose 7-phosphate.
